profenamine
Macaca, Comparative Toxicogenomics Database, MeSH C084820

Interactions in context:
- profenamine inhibits the reaction [BCHE protein results in increased hydrolysis of Butyrylthiocholine] (PMID 32278739)
